Speer4d (MGI:MGI:2668869)
Organism: Mus musculus
Type: Gene Ontology causal activity model

Annotated activities:
- Speer4d has no recorded molecular function [no data found: GO_REF:0000015]
- Speer4d has no recorded biological process [no data found: GO_REF:0000015]
Other statements:
- Speer4d (located in nucleus) [direct assay: PMID 12606357]